Curated chemical-gene interactions, Comparative Toxicogenomics Database
Organism: Homo sapiens

Interactions in context:
- BCHE protein results in increased hydrolysis of the compound (PMID 11590700)

Compound: 2-methyl-1-propenylbenzoate (MeSH C101261)
